BCR signaling pathway (part 2 of 2)
Source: NCI Pathway Interaction Database, through Pathway Commons. Organism: Homo sapiens.
Pathway Commons derived these pairs by rule from the database's reactions. Any PMIDs belong to those reactions, and may not test the pair.

Network:
MAP4K1 changes the state of MAP3K1 [PMID 7600581, 7600582, 7992057, 8910292, 9305638, 9487126 and 10 more].
Each of MAPK1, MAPK3 changes the state of ELK1 [PMID 7588619, 7889942, 8007980, 8262053, 8386592, 8477450 and 45 more]; JUN [PMID 1496019, 1922387, 7600582, 7737130, 7744008, 7992057 and 167 more].
MAPK14 changes the state of JUN [PMID 7600582, 7992057, 9184210, 9305638, 9315636, 9407028 and 11 more].
MAPK8 changes the state of JUN [PMID 1496019, 1922387, 7600582, 7652575, 7737130, 7744008 and 198 more].
Each of NFKB1, RELA changes the state of BCL2A1, POU2F2 [PMID 9360945, 10430908].
NFKBIA changes the state of NFKB1, RELA [PMID 12675310].
NRAS changes the state of ABI1 [PMID 1652056, 7982920, 8052307, 9029085, 9307042, 9593664 and 38 more]; ABI2, WASF1 [PMID 1652056, 7982920, 8052307, 9029085, 9307042, 9593664 and 25 more]; ADAP1 [PMID 1652056, 7982920, 8052307, 9029085, 9307042, 9593664 and 24 more]; AKT1 [PMID 1652056, 7637810, 7982920, 8052307, 8524413, 8617294 and 63 more]; AKT2, AKT3 [PMID 1652056, 7982920, 8052307, 9029085, 9307042, 9512493 and 24 more]; APC, ARHGEF4 [PMID 1652056, 7982920, 8052307, 9029085, 9307042, 9593664 and 24 more]; ARAP3 [PMID 1652056, 7982920, 8052307, 9029085, 9307042, 9593664 and 24 more]; ARF6 [PMID 1652056, 7982920, 8052307, 9029085, 9307042, 9593664 and 27 more]; BRK1, CYFIP2, NCKAP1 [PMID 1652056, 7982920, 8052307, 9029085, 9307042, 9593664 and 35 more]; BTK, ITK [PMID 1652056, 7982920, 8052307, 9029085, 9307042, 9326591 and 24 more]; CYTH1 [PMID 1652056, 7982920, 8052307, 9029085, 9072969, 9307042 and 25 more]; CYTH2 [PMID 1652056, 7982920, 8052307, 9029085, 9072969, 9307042 and 27 more]; CYTH3 [PMID 1652056, 7982920, 8052307, 9029085, 9072969, 9307042 and 28 more]; DOK1 [PMID 1652056, 7982920, 8052307, 9029085, 9307042, 9593664 and 25 more]; EPS8, SOS1 [PMID 1652056, 7982920, 8052307, 9029085, 9307042, 9593664 and 29 more]; GAB1 [PMID 1652056, 7982920, 8052307, 9029085, 9307042, 9593664 and 28 more]; GSN [PMID 1652056, 7982920, 8052307, 8744948, 9029085, 9307042 and 24 more]; HRAS [PMID 1549362, 1652056, 2116237, 2121370, 2833817, 7637787 and 55 more]; MTOR [PMID 1652056, 7982920, 8052307, 9029085, 9307042, 9593664 and 27 more]; PDPK1 [PMID 1652056, 7982920, 8052307, 9029085, 9307042, 9593664 and 25 more]; PIK3CA [PMID 1652056, 7982920, 8052307, 9029085, 9307042, 9593664 and 23 more]; RAC1 [PMID 1652056, 7627555, 7982920, 8052307, 9029085, 9307042 and 67 more]; RAF1 [PMID 1386920, 1639773, 1708096, 1990291, 1996324, 7758431 and 45 more]; SGK1 [PMID 1652056, 7982920, 8052307, 9029085, 9307042, 9593664 and 25 more]; VAV2 [PMID 1652056, 7982920, 8052307, 9029085, 9307042, 9438848 and 25 more]; WASF2 [PMID 1652056, 7982920, 8052307, 9029085, 9307042, 9593664 and 34 more].
PDPK1 changes the state of AKT1 [PMID 7637810, 8524413, 8617294, 8978681, 9065430, 9094314 and 1405 more].
PIK3CA changes the state of ABI1 [PMID 1374684, 1381348, 1652056, 2466336, 2833705, 7543144 and 164 more]; ABI2, WASF1 [PMID 1374684, 1381348, 1652056, 2466336, 2833705, 7543144 and 152 more]; ADAP1 [PMID 1652056, 7982920, 8052307, 8744948, 9029085, 9307042 and 26 more]; AKT1 [PMID 1374684, 1381348, 1652056, 2466336, 2833705, 7543144 and 701 more]; AKT2 [PMID 1374684, 1381348, 1652056, 2466336, 2833705, 7543144 and 152 more]; AKT3 [PMID 1374684, 1381348, 1652056, 2466336, 2833705, 7543144 and 145 more]; APC, ARHGEF4 [PMID 1652056, 7982920, 8052307, 8744948, 9029085, 9307042 and 26 more]; ARAP3 [PMID 1652056, 7982920, 8052307, 8744948, 9029085, 9307042 and 26 more]; ARF6 [PMID 1652056, 7982920, 8052307, 8744948, 9029085, 9307042 and 40 more]; BRK1, CYFIP2, NCKAP1, WASF2 [PMID 1374684, 1381348, 1652056, 2466336, 2833705, 7543144 and 160 more]; BTK [PMID 1374684, 1381348, 1652056, 2466336, 2833705, 7543144 and 164 more]; CYTH1 [PMID 1652056, 7982920, 8052307, 8744948, 9029085, 9072969 and 27 more]; CYTH2 [PMID 1652056, 7982920, 8052307, 8744948, 9029085, 9072969 and 29 more]; CYTH3 [PMID 1652056, 7982920, 8052307, 8744948, 9029085, 9072969 and 30 more]; DAPP1 [PMID 1374684, 1381348, 2466336, 2833705, 7543144, 7624799 and 120 more]; DOK1 [PMID 1652056, 7982920, 8052307, 8744948, 9029085, 9307042 and 27 more]; EPS8 [PMID 1652056, 7982920, 8052307, 8744948, 9029085, 9307042 and 31 more]; GAB1 [PMID 1374684, 1381348, 1652056, 2466336, 2833705, 7543144 and 148 more]; GSN [PMID 1652056, 7982920, 8052307, 8744948, 9029085, 9307042 and 25 more]; HRAS [PMID 1549362, 1652056, 2116237, 2121370, 2833817, 7637787 and 57 more]; ITK [PMID 1374684, 1381348, 1652056, 2466336, 2833705, 7543144 and 148 more]; MTOR [PMID 1652056, 7982920, 8052307, 8744948, 9029085, 9307042 and 29 more]; PDPK1 [PMID 1374684, 1381348, 1652056, 2466336, 2833705, 7543144 and 148 more]; RAC1 [PMID 1374684, 1381348, 1652056, 2466336, 2833705, 7543144 and 277 more]; SGK1 [PMID 1652056, 7982920, 8052307, 8744948, 9029085, 9307042 and 27 more]; SOS1 [PMID 1374684, 1381348, 1652056, 2466336, 2833705, 7543144 and 168 more]; VAV2 [PMID 1374684, 1381348, 1652056, 2466336, 2833705, 7543144 and 157 more].
PIK3R1 changes the state of ABI1 [PMID 1372019, 1374684, 1381348, 1652056, 2466336, 2833705 and 169 more]; ABI2, WASF1 [PMID 1372019, 1374684, 1381348, 1652056, 2466336, 2833705 and 157 more]; ADAP1 [PMID 1652056, 7982920, 8052307, 8744948, 9029085, 9307042 and 26 more]; AKT1 [PMID 1372019, 1374684, 1381348, 1652056, 2466336, 2833705 and 1447 more]; AKT2 [PMID 1372019, 1374684, 1381348, 1652056, 2466336, 2833705 and 157 more]; AKT3 [PMID 1372019, 1374684, 1381348, 1652056, 2466336, 2833705 and 150 more]; APC, ARHGEF4 [PMID 1652056, 7982920, 8052307, 8744948, 9029085, 9307042 and 26 more]; ARAP3 [PMID 1652056, 7982920, 8052307, 8744948, 9029085, 9307042 and 26 more]; ARF6 [PMID 1652056, 7982920, 8052307, 8744948, 9029085, 9307042 and 40 more]; BRK1, CYFIP2, NCKAP1, WASF2 [PMID 1372019, 1374684, 1381348, 1652056, 2466336, 2833705 and 165 more]; BTK [PMID 1372019, 1374684, 1381348, 1652056, 2466336, 2833705 and 169 more]; CYTH1 [PMID 1652056, 7982920, 8052307, 8744948, 9029085, 9072969 and 27 more]; CYTH2 [PMID 1652056, 7982920, 8052307, 8744948, 9029085, 9072969 and 29 more]; CYTH3 [PMID 1652056, 7982920, 8052307, 8744948, 9029085, 9072969 and 30 more]; DAPP1 [PMID 1372019, 1374684, 1381348, 2466336, 2833705, 7543144 and 125 more]; DOK1 [PMID 1652056, 7982920, 8052307, 8744948, 9029085, 9307042 and 27 more]; EPS8 [PMID 1652056, 7982920, 8052307, 8744948, 9029085, 9307042 and 31 more]; GAB1 [PMID 1372019, 1374684, 1381348, 1652056, 2466336, 2833705 and 153 more]; GSN, PIK3CA [PMID 1652056, 7982920, 8052307, 8744948, 9029085, 9307042 and 25 more]; HRAS [PMID 1549362, 1652056, 2116237, 2121370, 2833817, 7637787 and 57 more]; ITK [PMID 1372019, 1374684, 1381348, 1652056, 2466336, 2833705 and 153 more]; MTOR [PMID 1652056, 7982920, 8052307, 8744948, 9029085, 9307042 and 29 more]; PDPK1 [PMID 1372019, 1374684, 1381348, 1652056, 2466336, 2833705 and 153 more]; RAC1 [PMID 1372019, 1374684, 1381348, 1652056, 2466336, 2833705 and 351 more]; SGK1 [PMID 1652056, 7982920, 8052307, 8744948, 9029085, 9307042 and 27 more]; SOS1 [PMID 1372019, 1374684, 1381348, 1652056, 2466336, 2833705 and 173 more]; VAV2 [PMID 1372019, 1374684, 1381348, 1652056, 2466336, 2833705 and 162 more].
Each of PLCB1, PLCB2, PLCB3 changes the state of ARFGAP1 [PMID 1319997, 1708307, 2558572, 3144974, 8125934, 8316840 and 21 more]; CALM1, CALM2, CALM3 [PMID 1319997, 1708307, 2558572, 3144974, 8125934, 8316840 and 23 more]; CHN2 [PMID 1319997, 1708307, 2558572, 3144974, 8125934, 8316840 and 21 more]; HRAS [PMID 1319997, 1379346, 1708307, 2558572, 3144974, 7637786 and 51 more]; KRAS [PMID 1319997, 1708307, 2558572, 3144974, 8125934, 8316840 and 23 more]; NFATC2 [PMID 1319997, 1708307, 2558572, 3144974, 8125934, 8316840 and 21 more]; NRAS [PMID 1319997, 1379346, 1708307, 2558572, 3144974, 8125934 and 31 more]; PRKCA [PMID 1319997, 1333955, 1374290, 1376928, 1599430, 1644792 and 68 more]; PRKCB [PMID 1319997, 1333955, 1374290, 1376928, 1599430, 1644792 and 60 more]; PRKCD [PMID 1319997, 1333955, 1374290, 1376928, 1599430, 1644792 and 69 more]; PRKCE [PMID 1319997, 1333955, 1374290, 1376928, 1599430, 1644792 and 60 more]; PRKCG [PMID 1319997, 1333955, 1374290, 1376928, 1599430, 1644792 and 51 more]; PRKCH [PMID 1319997, 1333955, 1374290, 1376928, 1599430, 1644792 and 48 more]; PRKCQ [PMID 1319997, 1333955, 1374290, 1376928, 1599430, 1644792 and 62 more]; PRRT2 [PMID 1319997, 1708307, 2558572, 3144974, 8125934, 8316840 and 22 more]; RASGRP1 [PMID 1319997, 1333955, 1374290, 1376928, 1599430, 1644792 and 63 more]; RASGRP2 [PMID 1319997, 1333955, 1374290, 1376928, 1599430, 1644792 and 57 more]; RRAS [PMID 1319997, 1708307, 2558572, 3144974, 8125934, 8316840 and 29 more]; TRPC3 [PMID 1319997, 1333955, 1374290, 1376928, 1599430, 1644792 and 58 more].
PLCG1 changes the state of ARFGAP1 [PMID 1319997, 1708307, 2558572, 3144974, 8125934, 8316840 and 23 more]; CALM1, CALM2, CALM3 [PMID 1319997, 1708307, 2558572, 3144974, 8125934, 8316840 and 25 more]; CHN2 [PMID 1319997, 1708307, 2558572, 3144974, 8125934, 8316840 and 23 more]; HRAS [PMID 1319997, 1379346, 1708307, 2558572, 3144974, 7637786 and 53 more]; KRAS [PMID 1319997, 1708307, 2558572, 3144974, 8125934, 8316840 and 25 more]; NFATC2 [PMID 1319997, 1708307, 2558572, 3144974, 8125934, 8316840 and 23 more]; NRAS [PMID 1319997, 1379346, 1708307, 2558572, 3144974, 8125934 and 33 more]; PRKCA [PMID 1319997, 1333955, 1644792, 1708307, 2550068, 2558572 and 62 more]; PRKCB [PMID 1319997, 1333955, 1644792, 1708307, 2550068, 2558572 and 54 more]; PRKCD [PMID 1319997, 1333955, 1644792, 1708307, 2550068, 2558572 and 63 more]; PRKCE [PMID 1319997, 1333955, 1644792, 1708307, 2550068, 2558572 and 54 more]; PRKCG [PMID 1319997, 1333955, 1644792, 1708307, 2550068, 2558572 and 45 more]; PRKCH [PMID 1319997, 1333955, 1644792, 1708307, 2550068, 2558572 and 42 more]; PRKCQ [PMID 1319997, 1333955, 1644792, 1708307, 2550068, 2558572 and 56 more]; PRRT2 [PMID 1319997, 1708307, 2558572, 3144974, 8125934, 8316840 and 24 more]; RASGRP1 [PMID 1319997, 1333955, 1644792, 1708307, 2550068, 2558572 and 57 more]; RASGRP2 [PMID 1319997, 1333955, 1644792, 1708307, 2550068, 2558572 and 51 more]; RRAS [PMID 1319997, 1708307, 2558572, 3144974, 8125934, 8316840 and 31 more]; TRPC3 [PMID 1319997, 1333955, 1644792, 1708307, 2550068, 2558572 and 52 more].
PLCG2 changes the state of ARFGAP1 [PMID 1319997, 1708307, 2558572, 3144974, 8125934, 8316840 and 21 more]; CALM1, CALM2, CALM3 [PMID 1319997, 1708307, 2558572, 3144974, 8125934, 8316840 and 23 more]; CHN2 [PMID 1319997, 1708307, 2558572, 3144974, 8125934, 8316840 and 21 more]; HRAS [PMID 1319997, 1379346, 1708307, 2558572, 3144974, 7637786 and 51 more]; KRAS [PMID 1319997, 1708307, 2558572, 3144974, 8125934, 8316840 and 23 more]; NFATC2 [PMID 1319997, 1708307, 2558572, 3144974, 8125934, 8316840 and 21 more]; NRAS [PMID 1319997, 1379346, 1708307, 2558572, 3144974, 8125934 and 31 more]; PRKCA [PMID 1319997, 1333955, 1334462, 1374290, 1376928, 1599430 and 71 more]; PRKCB [PMID 1319997, 1333955, 1334462, 1374290, 1376928, 1599430 and 63 more]; PRKCD [PMID 1319997, 1333955, 1334462, 1374290, 1376928, 1599430 and 72 more]; PRKCE [PMID 1319997, 1333955, 1334462, 1374290, 1376928, 1599430 and 63 more]; PRKCG [PMID 1319997, 1333955, 1374290, 1376928, 1599430, 1644792 and 51 more]; PRKCH [PMID 1319997, 1333955, 1374290, 1376928, 1599430, 1644792 and 48 more]; PRKCQ [PMID 1319997, 1333955, 1334462, 1374290, 1376928, 1599430 and 65 more]; PRRT2 [PMID 1319997, 1708307, 2558572, 3144974, 8125934, 8316840 and 22 more]; RASGRP1 [PMID 1319997, 1333955, 1334462, 1374290, 1376928, 1599430 and 66 more]; RASGRP2 [PMID 1319997, 1333955, 1334462, 1374290, 1376928, 1599430 and 60 more]; RRAS [PMID 1319997, 1708307, 2558572, 3144974, 8125934, 8316840 and 29 more]; TRPC3 [PMID 1319997, 1333955, 1334462, 1374290, 1376928, 1599430 and 61 more].
Each of PPP3CA, PPP3CB changes the state of NFATC1 [PMID 8631904, 8799126, 10770799, 10860980, 11030334, 11080163 and 6 more].
PRKCB changes the state of CHUK, IKBKB [PMID 8614802, 10433815, 11120819, 11175263, 11244088, 11487608 and 7 more]; IKBKG [PMID 8614802, 10433815, 11120819, 11175263, 11244088, 11487608 and 6 more].
PRKCQ changes the state of CALM1, CALM2, CALM3 [PMID 1883394, 8125934, 9846481, 10677043, 11287959, 11972023 and 13 more]; PRRT2 [PMID 1883394, 8125934, 9846481, 10677043, 11287959, 11532940 and 11 more].
PRRT2 changes the state of CARD11; HRAS [PMID 7717978, 9763608, 10640270, 12730099].
PTPN6 changes the state of BCL6, BCR [PMID 9058799]; CD79A, CD79B [PMID 1702903, 7524079, 7538118, 7592958, 7688784, 7927516 and 11 more]; LYN [PMID 1874735, 9058799, 9099676, 11481033, 18818202, 18955485 and 1 more].
RAC1 changes the state of MAP3K1 [PMID 7600581, 7600582, 7992057, 8910292, 9305638, 9487126 and 10 more]; MAPK8 [PMID 7600581, 7600582, 7652575, 8805275, 8878481, 8910292 and 50 more].
RAF1 changes the state of MAP2K1 [PMID 1330321, 7565670, 7565795, 7706312, 7731720, 7731726 and 200 more].
RASA1 changes the state of BCL6, BCR, CD79A, CD79B; HRAS [PMID 1460037, 1532814, 1549362, 1604323, 1645724, 2116237 and 62 more].
SHC1 changes the state of ABI1 [PMID 1374684, 1381348, 1652056, 2466336, 2833705, 7543144 and 163 more]; ABI2, WASF1 [PMID 1374684, 1381348, 1652056, 2466336, 2833705, 7543144 and 151 more]; ADAP1 [PMID 1652056, 7982920, 8052307, 9029085, 9307042, 9593664 and 24 more]; AKT1 [PMID 1374684, 1381348, 1652056, 2466336, 2833705, 7543144 and 184 more]; AKT2 [PMID 1374684, 1381348, 1652056, 2466336, 2833705, 7543144 and 149 more]; AKT3 [PMID 1374684, 1381348, 1652056, 2466336, 2833705, 7543144 and 144 more]; APC, ARHGEF4 [PMID 1652056, 7982920, 8052307, 9029085, 9307042, 9593664 and 24 more]; ARAP3 [PMID 1652056, 7982920, 8052307, 9029085, 9307042, 9593664 and 24 more]; ARF6 [PMID 1652056, 7982920, 8052307, 9029085, 9307042, 9593664 and 27 more]; BRK1, CYFIP2, NCKAP1, WASF2 [PMID 1374684, 1381348, 1652056, 2466336, 2833705, 7543144 and 159 more]; BTK [PMID 1374684, 1381348, 1652056, 2466336, 2833705, 7518558 and 157 more]; CYTH1 [PMID 1652056, 7982920, 8052307, 9029085, 9072969, 9307042 and 25 more]; CYTH2 [PMID 1652056, 7982920, 8052307, 9029085, 9072969, 9307042 and 27 more]; CYTH3 [PMID 1652056, 7982920, 8052307, 9029085, 9072969, 9307042 and 28 more]; DAPP1 [PMID 1374684, 1381348, 2466336, 2833705, 7543144, 7556092 and 131 more]; DOK1 [PMID 1652056, 7982920, 8052307, 9029085, 9307042, 9593664 and 26 more]; EPS8 [PMID 1652056, 7982920, 8052307, 9029085, 9307042, 9593664 and 29 more]; GAB1 [PMID 1374684, 1381348, 1652056, 2466336, 2833705, 7543144 and 147 more]; GSN [PMID 1652056, 7982920, 8052307, 8744948, 9029085, 9307042 and 24 more]; HRAS [PMID 1371879, 1377053, 1379346, 1460037, 1532814, 1549362 and 245 more]; ITK [PMID 1652056, 7518558, 7982920, 8052307, 8629002, 8630736 and 29 more]; MTOR [PMID 1614535, 1652056, 7982920, 8052307, 9029085, 9307042 and 30 more]; PDPK1 [PMID 1374684, 1381348, 1652056, 2466336, 2833705, 7543144 and 146 more]; PIK3CA [PMID 1375946, 1381348, 1652056, 1718989, 7499247, 7508938 and 67 more]; RAC1 [PMID 1374684, 1381348, 1652056, 2466336, 2833705, 7543144 and 210 more]; SGK1 [PMID 1652056, 7982920, 8052307, 9029085, 9307042, 9593664 and 25 more]; SOS1 [PMID 1374684, 1381348, 1652056, 2466336, 2833705, 7543144 and 155 more]; VAV2 [PMID 1374684, 1381348, 1652056, 2466336, 2833705, 7543144 and 145 more].
SOS1 changes the state of ABI1, BRK1, CYFIP2, NCKAP1, WASF2 [PMID 1374684, 1381348, 1652056, 2466336, 2833705, 7543144 and 159 more]; ABI2, WASF1 [PMID 1374684, 1381348, 1652056, 2466336, 2833705, 7543144 and 151 more]; ADAP1 [PMID 1652056, 7982920, 8052307, 9029085, 9307042, 9593664 and 24 more]; AKT1 [PMID 1374684, 1381348, 1652056, 2466336, 2833705, 7543144 and 193 more]; AKT2 [PMID 1374684, 1381348, 1652056, 2466336, 2833705, 7543144 and 149 more]; AKT3 [PMID 1374684, 1381348, 1652056, 2466336, 2833705, 7543144 and 144 more]; APC, ARHGEF4 [PMID 1652056, 7982920, 8052307, 9029085, 9307042, 9593664 and 24 more]; ARAP3 [PMID 1652056, 7982920, 8052307, 9029085, 9307042, 9593664 and 24 more]; ARF6 [PMID 1652056, 7982920, 8052307, 9029085, 9307042, 9593664 and 27 more]; BTK [PMID 1374684, 1381348, 1652056, 2466336, 2833705, 7518558 and 152 more]; CYTH1 [PMID 1652056, 7982920, 8052307, 9029085, 9072969, 9307042 and 25 more]; CYTH2 [PMID 1652056, 7982920, 8052307, 9029085, 9072969, 9307042 and 27 more]; CYTH3 [PMID 1652056, 7982920, 8052307, 9029085, 9072969, 9307042 and 28 more]; DOK1 [PMID 1652056, 7982920, 8052307, 9029085, 9307042, 9593664 and 26 more]; GAB1 [PMID 1374684, 1381348, 1652056, 2466336, 2833705, 7543144 and 147 more]; GSN [PMID 1652056, 7982920, 8052307, 8744948, 9029085, 9307042 and 24 more]; HRAS [PMID 1371879, 1377053, 1379346, 1460037, 1532814, 1549362 and 261 more]; ITK [PMID 1652056, 7518558, 7982920, 8052307, 8629002, 8630736 and 29 more]; MTOR [PMID 1614535, 1652056, 7982920, 8052307, 9029085, 9307042 and 30 more]; PDPK1 [PMID 1374684, 1381348, 1652056, 2466336, 2833705, 7543144 and 146 more]; PIK3CA [PMID 1375946, 1381348, 1652056, 1718989, 7499247, 7513258 and 55 more]; RAC1 [PMID 1374684, 1381348, 1652056, 2466336, 2833705, 7479768 and 369 more]; SGK1 [PMID 1652056, 7982920, 8052307, 9029085, 9307042, 9593664 and 25 more]; VAV2 [PMID 1374684, 1381348, 1652056, 2466336, 2833705, 7543144 and 145 more].
SYK changes the state of ARFGAP1 [PMID 1319997, 1708307, 2558572, 3144974, 8125934, 8316840 and 21 more]; CALM1, CALM2, CALM3 [PMID 1319997, 1708307, 2558572, 3144974, 8125934, 8316840 and 23 more]; CD19 [PMID 7528218, 11163197]; CHN2 [PMID 1319997, 1708307, 2558572, 3144974, 8125934, 8316840 and 21 more]; GRB2 [PMID 1374684, 1381348, 1708307, 2466336, 2833705, 7518558 and 155 more]; HRAS [PMID 1319997, 1379346, 1708307, 2558572, 3144974, 7637786 and 51 more]; KRAS [PMID 1319997, 1708307, 2558572, 3144974, 8125934, 8316840 and 27 more]; NFATC2 [PMID 1319997, 1708307, 2558572, 3144974, 8125934, 8316840 and 21 more]; NRAS [PMID 1319997, 1379346, 1708307, 2558572, 3144974, 8125934 and 31 more]; PIK3CA, PIK3R1 [PMID 1375946, 1381348, 1718989, 7499247, 7513258, 7528218 and 40 more]; PRKCA [PMID 1319997, 1374290, 1376928, 1599430, 1705565, 1708307 and 48 more]; PRKCB [PMID 1319997, 1374290, 1376928, 1599430, 1705565, 1708307 and 39 more]; PRKCD [PMID 1319997, 1374290, 1376928, 1599430, 1705565, 1708307 and 38 more]; PRKCE [PMID 1319997, 1374290, 1376928, 1599430, 1705565, 1708307 and 38 more]; PRKCG [PMID 1319997, 1374290, 1376928, 1599430, 1705565, 1708307 and 35 more]; PRKCH [PMID 1319997, 1374290, 1376928, 1599430, 1705565, 1708307 and 32 more]; PRKCQ [PMID 1319997, 1374290, 1376928, 1599430, 1705565, 1708307 and 38 more]; PRRT2 [PMID 1319997, 1708307, 2558572, 3144974, 8125934, 8316840 and 22 more]; RASGRP1 [PMID 1319997, 1374290, 1376928, 1599430, 1705565, 1708307 and 40 more]; RASGRP2 [PMID 1319997, 1374290, 1376928, 1599430, 1705565, 1708307 and 34 more]; RRAS [PMID 1319997, 1708307, 2558572, 3144974, 8125934, 8316840 and 29 more]; SHC1 [PMID 1374684, 1381348, 1708307, 2466336, 2833705, 7518558 and 161 more]; SOS1 [PMID 1374684, 1381348, 1708307, 2466336, 2833705, 7518558 and 152 more]; TRPC3 [PMID 1319997, 1374290, 1376928, 1599430, 1705565, 1708307 and 36 more]; VAV2 [PMID 1374684, 1381348, 1708307, 2466336, 2833705, 7518558 and 138 more].
TRPC3 changes the state of CALM1 [PMID 1309948, 1883394, 2457808, 2844759, 5961668, 6122609 and 83 more]; CALM2, CALM3 [PMID 1883394, 8125934, 9846481, 10677043, 11287959, 11972023 and 13 more]; PRRT2 [PMID 1883394, 8125934, 9846481, 10677043, 11287959, 11532940 and 11 more].
VAV2 changes the state of CD19, PIK3CA, PIK3R1 [PMID 7528218, 11163197]; RAC1 [PMID 7479768, 7627555, 7721814, 7753201, 7980444, 8276860 and 234 more].
Each of BCL6, BCR, CD79A, CD79B controls phosphorylation of CD19 [PMID 7687428]; CD22 [PMID 1279802]; DAPP1 [PMID 10770799, 11102801, 14688341]; VAV2 [PMID 9620684, 11389443, 16537894].
BLNK controls phosphorylation of VAV2 [PMID 9620684, 11389443, 16537894].
Each of BTK, EDNRA, PRKCB, PRKCQ, PTK2B controls phosphorylation of MAPK8 [PMID 7600581, 7600582, 7652575, 8805275, 8910292, 9108083 and 18 more].
CD19 controls phosphorylation of AKT1 [PMID 11781242]; VAV2 [PMID 9620684, 11389443, 16537894].
CSK controls phosphorylation of LYN [PMID 1696179, 2415973, 7477410, 7499277, 7730365, 9425276 and 8 more].
Each of DAPP1, PPP3CA, PPP3CB, PPP3CC, VAV2 controls phosphorylation of NFATC1 [PMID 10770799, 11080163].
DOK1 controls phosphorylation of MAPK8 [PMID 7600581, 7600582, 7652575, 8805275, 8910292, 9108083 and 18 more]; RAF1 [PMID 10531446].
EDN1 controls phosphorylation of MAPK14 [PMID 7592586, 7693711, 7839144, 7914033, 7997261, 8622669 and 17 more]; MAPK8 [PMID 7600581, 7600582, 7652575, 8805275, 8910292, 9108083 and 18 more].
Each of EDNRB, PLCB1, PLCB2, PLCB3 controls phosphorylation of MAPK14 [PMID 7592586, 7693711, 7839144, 7914033, 7997261, 8622669 and 17 more].
Each of FCGR2B, INPP5D controls phosphorylation of RAF1 [PMID 10531446].
Each of GNA11, GNA14, GNA15, GNAQ controls phosphorylation of MAPK14 [PMID 7592586, 7693711, 7839144, 7914033, 7997261, 8622669 and 22 more]; MAPK8 [PMID 7600581, 7600582, 7652575, 8805275, 8910292, 9108083 and 18 more].
HRAS controls phosphorylation of RAF1 [PMID 1386920, 1639773, 1708096, 1990291, 1996324, 7760835 and 23 more].
IKBKB controls phosphorylation of NFKBIA [PMID 7479976, 7739562, 7796813, 7878466, 8550590, 8601309 and 144 more].
Each of KRAS, NRAS controls phosphorylation of RAF1 [PMID 1386920, 1639773, 1708096, 1990291, 1996324, 7760835 and 20 more].
LYN controls phosphorylation of CD19 [PMID 7687428, 10201980, 10933394, 16497976, 21394647, 21552520 and 1 more]; CD22 [PMID 1279802, 9480991, 9547345, 9586639, 9601638, 15364057]; DAPP1 [PMID 10770799, 10880360, 11102801, 14688341, 15247305, 15494510 and 14 more]; MAPK14 [PMID 7592586, 7693711, 7839144, 7914033, 7997261, 8622669 and 17 more]; MAPK8 [PMID 7600581, 7600582, 7652575, 8805275, 8910292, 9108083 and 18 more]; VAV2 [PMID 9620684, 11389443, 16537894].
MAP2K1 controls phosphorylation of MAPK14 [PMID 7592586, 7693711, 7839144, 7914033, 7997261, 8622669 and 21 more]; MAPK1 [PMID 1330321, 1381507, 7559390, 7651428, 7898932, 7992057 and 938 more]; MAPK3 [PMID 1330321, 1381507, 1835084, 7535768, 7559390, 7651428 and 1060 more].
MAP3K1 controls phosphorylation of MAPK14 [PMID 7592586, 7693711, 7839144, 7914033, 7997261, 8622669 and 34 more]; MAPK8 [PMID 7600581, 7600582, 7652575, 8805275, 8910292, 9108083 and 22 more].
Each of MAPK1, MAPK3 controls phosphorylation of ELK1 [PMID 7588619, 7889942, 8007980, 8262053, 8386592, 8477450 and 42 more]; JUN [PMID 1496019, 1922387, 7600582, 7737130, 7744008, 7992057 and 160 more].
MAPK14 controls phosphorylation of JUN [PMID 7600582, 7992057, 9184210, 9305638, 9315636, 9407028 and 11 more].
MAPK8 controls phosphorylation of JUN [PMID 1496019, 1922387, 7600582, 7652575, 7737130, 7744008 and 188 more].
Each of PAG1, PTPRC controls phosphorylation of LYN [PMID 7499277].
PDPK1 controls phosphorylation of AKT1 [PMID 7637810, 8524413, 8617294, 8978681, 9065430, 9094314 and 1399 more].
PIK3CA controls phosphorylation of AKT1 [PMID 8524413, 8617294, 8978681, 9065430, 9108028, 9109420 and 540 more]; DAPP1 [PMID 10770799, 11102801, 14688341].
PIK3R1 controls phosphorylation of AKT1 [PMID 8524413, 8617294, 8978681, 9065430, 9108028, 9109420 and 1285 more]; DAPP1 [PMID 10770799, 11102801, 14688341].
PRRT2 controls phosphorylation of ELK1 [PMID 7889942, 8262053, 8386592, 9927426].
PTPN6 controls phosphorylation of SYK [PMID 1874735, 7538118, 8163536, 9058799, 9099676, 10648173 and 9 more].
RAC1 controls phosphorylation of MAPK8 [PMID 7600581, 7600582, 7652575, 8805275, 8878481, 8910292 and 50 more].
RASA1 controls phosphorylation of LYN; MAPK8 [PMID 7600581, 7600582, 7652575, 8805275, 8910292, 9108083 and 18 more]; RAF1 [PMID 10531446].
SYK controls phosphorylation of VAV2 [PMID 8986718, 9620684, 11007481, 11389443, 16537894].
Each of INPP5D, PIK3CA, PIK3R1 controls transport of BTK [PMID 8947047, 9268346, 9586640, 11279148].
NFKBIA controls transport of NFKB1, RELA.
Each of NFKB1, RELA controls expression of NFKBIA [PMID 16200195]; NFKBIB.
Each of GAB1, SOS1 catalyses a step that precedes the step catalysed by INPP5D [PMID 1374684, 1381348, 1652056, 2466336, 2833705, 7543144 and 164 more]; SHC1 [PMID 1652056, 7556092, 7982920, 8052307, 8643691, 9029085 and 34 more].
GRB2 catalyses a step that precedes the step catalysed by INPP5D [PMID 1372019, 1374684, 1381348, 1652056, 2466336, 2833705 and 169 more]; SHC1 [PMID 1652056, 7556092, 7982920, 8052307, 8643691, 9029085 and 34 more].
Each of HRAS, KRAS, NRAS catalyses a step that precedes the step catalysed by INPP5D, SHC1 [PMID 1652056, 7556092, 7982920, 8052307, 8643691, 9029085 and 34 more].
PIK3CA catalyses a step that precedes the step catalysed by INPP5D [PMID 1374684, 1381348, 1652056, 2174051, 2466336, 2833705 and 171 more]; SHC1 [PMID 1652056, 7556092, 7982920, 8052307, 8643691, 8744948 and 36 more].
PIK3R1 catalyses a step that precedes the step catalysed by INPP5D [PMID 1372019, 1374684, 1381348, 1652056, 2174051, 2466336 and 176 more]; SHC1 [PMID 1652056, 7556092, 7982920, 8052307, 8643691, 8744948 and 36 more].
SHC1 catalyses a step that precedes the step catalysed by INPP5D [PMID 1374684, 1381348, 1652056, 2466336, 2833705, 7543144 and 164 more].
Each of BCL6, BCR, CD79A, CD79B, EDNRA, EDNRB, GNA11, GNA14, GNA15, GNAQ, INPP5D controls production of 1D-myo-inositol 1,4,5-trisphosphate [PMID 1319997, 2558572, 3144974, 8474027, 15143197, 16452634 and 1 more].
Each of BLNK, BTK, LYN, SYK controls production of 1D-myo-inositol 1,4,5-trisphosphate [PMID 1319997, 1708307, 2558572, 3144974, 8125934, 8316840 and 20 more].
EDN1 controls production of 1D-myo-inositol 1,4,5-trisphosphate [PMID 1319997, 2558572, 3144974, 8474027, 11911850, 15143197 and 3 more].
Each of PLCB1, PLCB2, PLCB3 controls production of 1D-myo-inositol 1,4,5-trisphosphate [PMID 1319997, 1328213, 1708307, 2558572, 3144974, 7683662 and 35 more].
PLCG1 controls production of 1D-myo-inositol 1,4,5-trisphosphate [PMID 1319997, 1708307, 2558572, 3144974, 7486687, 8050374 and 34 more].
PLCG2 controls production of 1D-myo-inositol 1,4,5-trisphosphate [PMID 1319997, 1708307, 2558572, 3144974, 8125934, 8316840 and 28 more].
Found in complexes with one another: BCL6, BCR, BLNK, BTK, CD72, CD79A, CD79B, LYN, PLCG2, SYK [PMID 10469124, 12461567].
Found in complexes with one another: BCL6, BCR, CD79A, CD79B, FCGR2B.
Found in complexes with one another: CD72, PTPN6.
Found in complexes with one another: BCL10, CARD11, MALT1, MAP3K7 [PMID 15125833, 15746428, 17098202, 17478723].
Found in complexes with one another: NFKB1, NFKBIA, RELA [PMID 9135156, 9556555, 9738011, 9751059, 11973130, 12620219 and 6 more].
Found in complexes with one another: NFKB1, NFKBIB, RELA [PMID 9135156, 11973130, 12620219, 14743216, 15653317].
Found in complexes with one another: DOK1, INPP5D, RASA1.
Found in complexes with one another: CSK, RASA1.
Found in complexes with one another: CD19, PIK3CA, PIK3R1 [PMID 7528218, 10372961, 10508235, 11114738, 13678960, 14681455 and 8 more].
Found in complexes with one another: CHUK, IKBKB, IKBKG [PMID 9346485, 9751059, 9751060, 10893415, 11057907, 11971985 and 10 more].
Found in complexes with one another: CSK, PAG1.
Found in complexes with one another: GRB2, SHC1, SOS1 [PMID 7556090, 8112292, 9489702, 9716598, 11071869, 11377828 and 7 more].
Found in complexes with one another: PPP3CA, PPP3CB, PPP3CC [PMID 12809556].
Found in complexes with one another: DAPP1, MAP4K1.
Found in complexes with one another: FOS, JUN [PMID 7816143, 8628277, 9334186, 9443941, 9510247, 9732876 and 8 more].